Organism: Thermus thermophilus (strain ATCC BAA-163 / DSM 7039 / HB27)

Member: Phytoene synthase, gene crtB (TT_P0057), UniProt P37270, EC 2.5.1.-
  Cofactors: ATP, Mn(2+), Mg(2+)
  Function: Involved in the biosynthesis of carotenoids. Catalyzes the condensation of two molecules of geranylgeranyl diphosphate (GGPP) to give prephytoene diphosphate (PPPP) and the subsequent rearrangement of the cyclopropylcarbinyl intermediate to yield phytoene (Probable).

Pathway: phytoene biosynthesis (carotenoid biosynthesis) in Thermus thermophilus (strain ATCC BAA-163 / DSM 7039 / HB27).
